1-tuberculosinyladenosine biosynthesis

Source: MetaCyc pathway diagram

Processes:
1. GGPP => tuberculosinyl diphosphate
   catalysed by: Rv3377c (needs or is activated by Mg2+)
2. tuberculosinyl diphosphate + H2O => diphosphate + tuberculosinol
   catalysed by: Rv3378c

Identifier: PWY-5935
